# 4-Imidazolone-5-propanoate + H2O <=> Formylisoglutamine
KEGG reaction R04282

Equation:
4-Imidazolone-5-propanoate + H2O <=> Formylisoglutamine

Compounds:
* H2O (C00001, H2O)
* 4-Imidazolone-5-propanoate (C03680, C6H8N2O3)
* Formylisoglutamine (C16674, C6H10N2O4)

Substrate-product pairs:
* 4-Imidazolone-5-propanoate / Formylisoglutamine (RC02127)

Pathways:
* Histidine metabolism (map00340)

Comment:
* non-enzymatic
